Curated chemical-gene interactions, Comparative Toxicogenomics Database
Organism: Rattus norvegicus

The compound results in increased expression of protein:
- Casp3, Casp7 (PMID 19165469)
- Hsp90aa1, Hsp90ab1 (PMID 15229138)
- Pdgfra, Pdgfrb (PMID 12604637)

The compound results in increased expression of mRNA:
- Pdgfra, Pdgfrb (PMID 12604637)
- Esr2 (PMID 34848279)
- Hsp90ab1 (PMID 15229138)
- Pgr (PMID 10397250)

The compound binds to protein:
- Esr1, Esr2 (PMID 19913605)
- Afp (PMID 23013281)

The compound results in increased phosphorylation of protein:
- Mapk1, Mapk3 (PMID 15531431)

The compound results in decreased expression of protein:
- Esr1 (PMID 34848279)

The compound results in increased activity of protein:
- Esr1 (PMID 17174995)

The compound results in increased secretion of protein:
- Prl (PMID 15811834)

The compound results in decreased expression of protein alternative form:
- Ptma (PMID 10606005)

Interactions in context:
- ESR1 protein affects the susceptibility to the compound (PMID 19400946)
- [Fulvestrant co-treated with the compound] results in increased expression of ESR1 mRNA (PMID 34848279)
- Fulvestrant inhibits the reaction [the compound results in decreased expression of ESR1 protein] (PMID 34848279)
- the compound inhibits the reaction [16 alpha-iodoestradiol binds to ESR2 protein] (PMID 9048584)
- the compound inhibits the reaction [Estradiol binds to ESR2 protein alternative form] (PMID 9492041)
- [Fulvestrant co-treated with the compound] results in increased expression of ESR2 mRNA (PMID 34848279)
- [Fulvestrant co-treated with the compound] results in decreased expression of IGF1 mRNA (PMID 34848279)
- [Fulvestrant co-treated with the compound] results in decreased expression of PGR mRNA (PMID 34848279)
- Nifedipine inhibits the reaction [the compound results in increased secretion of PRL protein] (PMID 15811834, 17174995)

Compound: Coumestrol (MeSH D003375)
